Pathway: dTTP biosynthesis
Organism: Equine herpesvirus 2 (strain 86/87) (EHV-2)

Class: Pyrimidine metabolism

Member: Thymidylate synthase, gene 70, UniProt Q89940, EC 2.1.1.45
  dUMP + (6R)-5,10-methylene-5,6,7,8-tetrahydrofolate = 7,8-dihydrofolate + dTMP [RHEA:12104]
